R-3-hydroxypetroselinoyl-ACPs (cpd28029) in ModelSEED biochemistry

formula C29H53N2O9PRS, charge -2; SMILES *[NH2+][C@@H](COP(=O)([O-])OCC(C)(C)[C@@H](O)C(=O)NCCC(=O)NCCSC(=O)C[C@H](O)CC/C=C\CCCCCCCCCCC)C(*)=O

Synonyms: a (3R)-3-hydroxypetroselinoyl-[acp]; a (3R,6Z)-3-hydroxyoctadec-6-enoyl-[acp]; a (R)-3-hydroxypetroselinoyl-[acp]

MetaCyc R-3-hydroxypetroselinoyl-ACPs

Formed in:
- NADP + 2 H+ + 3-oxo-petroselinoyl-ACPs <=> NADPH + R-3-hydroxypetroselinoyl-ACPs (rxn38495, EC 1.1.1.100)
Consumed in:
- NADP + R-3-hydroxypetroselinoyl-ACPs <=> NADPH + 3-oxo-petroselinoyl-ACPs (rxn25657, EC 1.1.1.100)
- 2 H+ + R-3-hydroxypetroselinoyl-ACPs <=> H2O + Petrosel-2-enoyl-ACPs (rxn25658, EC 4.2.1.-)